# pat1 regulon

Organism: Schizosaccharomyces pombe
Source: Gene Ontology annotations (PomBase)

Repressed targets (2):
- mat1-Mc (SPBC23G7.09), M-specific transcription factor Mc: target of negative regulation of transcription by RNA polymerase II, mutant phenotype, PMID 2328719
- mat2-Pc (SPMTR.01), silenced P-specific polypeptide Pc: target of negative regulation of transcription by RNA polymerase II, mutant phenotype, PMID 2328719

Regulator gene: SPBC19C2.05, serine/threonine protein kinase Ran1/Pat1
